Pkia (MGI:MGI:104747)
GO-CAM causal activity model. Organism: Mus musculus.

Annotated activities:
- Pkia has cAMP-dependent protein kinase inhibitor activity [sequence orthology: PMID 7905001]
- Pkia has cAMP-dependent protein kinase inhibitor activity; occurs in heart [direct assay: PMID 9218452]
- Pkia acts causally upstream of or within negative regulation of protein kinase activity [direct assay: PMID 9218452]
- Pkia acts causally upstream of or within negative regulation of catalytic activity [direct assay: PMID 7836431]
- Pkia acts causally upstream of or within negative regulation of protein import into nucleus [direct assay: PMID 9218452]
- Pkia acts causally upstream of or within negative regulation of transcription by RNA polymerase II (occurs in fibroblast) [direct assay: PMID 9218452]
- Pkia acts causally upstream of or within regulation of G2/M transition of mitotic cell cycle [mutant phenotype: PMID 7836431]
- Pkia acts causally upstream of or within negative regulation of cAMP-dependent protein kinase activity [sequence orthology: PMID 7905001]
Other statements:
- Pkia (located in cytoplasm) [direct assay: PMID 7836431]
- Pkia (located in nucleus) [direct assay: PMID 7836431]